Reaction: NAD(P) + 5beta-cholestane-3alpha,7alpha,12alpha-triol + H2O = NAD(P)H + 5beta-cholestane-3alpha,7alpha-diol + O2
Not balanced or not checked.
Compounds:
- NAD(P) (MNXM137; metacycM:NAD-P-OR-NOP), C21H25N7O14P2*, charge -1, SMILES [*]O[C@@H]1[C@H](O)[C@@H](COP(=O)([O-])OP(=O)([O-])OC[C@H]2O[C@@H]([N+]3=CC=CC(C(N)=O)=C3)[C@H](O)[C@@H]2O)O[C@H]1N1C=NC2=C(N)N=CN=C21
- 5beta-cholestane-3alpha,7alpha,12alpha-triol (MNXM730486; chebi:16496), C27H48O3, charge 0, SMILES CC(C)CCC[C@@H](C)[C@H]1CC[C@H]2[C@@H]3[C@H](O)C[C@@H]4C[C@H](O)CC[C@]4(C)[C@H]3C[C@H](O)[C@]12C
- H2O (WATER; mnx:WATER), H2O, charge 0, SMILES [H]O[H]
- NAD(P)H (MNXM162231; metacycM:NADH-P-OR-NOP), C21H26N7O14P2*, charge -2, SMILES [*]O[C@@H]1[C@H](O)[C@@H](COP(=O)([O-])OP(=O)([O-])OC[C@H]2O[C@@H](N3C=CCC(C(N)=O)=C3)[C@H](O)[C@@H]2O)O[C@H]1N1C=NC2=C1N=CN=C2N
- 5beta-cholestane-3alpha,7alpha-diol (MNXM730484; chebi:28047), C27H48O2, charge 0, SMILES CC(C)CCC[C@@H](C)[C@H]1CC[C@H]2[C@@H]3[C@H](O)C[C@@H]4C[C@H](O)CC[C@]4(C)[C@H]3CC[C@]12C
- O2 (MNXM735438; chebi:15379), O2, charge 0, SMILES O=O

The same reaction in each source database:
- ModelSEED: O2 + H+ + 5beta-Cholestane-3alpha,7alpha-diol + NADH-P-OR-NOP = H2O + 3alpha,7alpha,12alpha-Trihydroxycoprostane + NAD-P-OR-NOP

Names: cytochrome P450 8B1; 1.14.13.96-RXN.c; 5beta-cholestane-3alpha,7alpha-diol 12alpha-hydroxylase; 5beta-cholestane-3alpha,7alpha-diol 12alpha-monooxygenase; 5beta-cholestane-3alpha,7alpha-diol,NADPH:oxygen oxidoreductase (12alpha-hydroxylating); CYP8B1; sterol 12alpha-hydroxylase (ambiguous)
EC numbers: 1.14.13.96 (Transferred entry: 1.14.14.139)
Source identifiers: ModelSEED rxn17112
MetaNetX MNXR173931
